# glycerol-3-phosphate dehydrogenase (NAD+)
KEGG ortholog K00006
Symbol: GPD1
EC: 1.1.1.8

Reactions catalysed:
  sn-Glycerol 3-phosphate + NAD+ <=> Glycerone phosphate + NADH + H+ (R00842)

Pathways:
  Glycerophospholipid metabolism (map00564)
  Metabolic pathways (map01100)
  Biosynthesis of secondary metabolites (map01110)
  MAPK signaling pathway - yeast (map04011)
  Peroxisome - yeast (map04149)

Diseases:
  Brugada syndrome (H00728)
  Transient infantile hypertriglyceridemia (H02731)

Functional classification:
  Enzymes > 1. Oxidoreductases > 1.1  Acting on the CH-OH group of donors > 1.1.1  With NAD+ or NADP+ as acceptor > 1.1.1.8  glycerol-3-phosphate dehydrogenase (NAD+)

Genes in model organisms:
  Homo sapiens (human): GPD1L, GPD1
  Mus musculus (house mouse): Gpd1, Gpd1l
  Drosophila melanogaster (fruit fly): Gpdh2, Gpdh1
  Caenorhabditis elegans (nematode): gpdh-1, gpdh-2
  Saccharomyces cerevisiae (budding yeast): GPD1, GPD2
  Arabidopsis thaliana (thale cress): GLY1, GPDHC1, AT3G07690, GPDHp
  Rattus norvegicus (rat): Gpd1l, Gpd1l3, Gpd1
  Danio rerio (zebrafish): gpd1b, gpd1c, gpd1l, gpd1a
  Schizosaccharomyces pombe (fission yeast): gpd1, gpd2
  Oryza sativa japonica (Japanese rice): 4323847, OsJ_04716, OsJ_03778, OsJ_19053, 4342770

Cross-references:
  COG: COG0240
  GO: 0004367

References:
  Albertyn J et al. GPD1, which encodes glycerol-3-phosphate dehydrogenase, is essential for growth under osmotic stress in Saccharomyces cerevisiae, and its expression is regulated by the high-osmolarity glycerol response pathway. Mol Cell Biol 14:4135-44 (1994) PMID:8196651
